MNXR95785: Apolipoprotein N acyltransferase phosphatidylglycerol periplasm

Reaction: Braun apolipoprotein + dipalmitoyl phosphatidylglycerol = 2-hexadecanoyl-sn-glycero-3-phospho-(1'-sn-glycerol) + Lipoprotein
Not balanced or not checked.
Compounds:
- Braun apolipoprotein (MNXM147441; biggM:apolpp)
- dipalmitoyl phosphatidylglycerol (MNXM734041; chebi:60724), C38H75O10P, charge 0, SMILES CCCCCCCCCCCCCCCC(=O)OCC(COP(=O)(O)OCC(O)CO)OC(=O)CCCCCCCCCCCCCCC
- 2-hexadecanoyl-sn-glycero-3-phospho-(1'-sn-glycerol) (MNXM34740; slm:000046415), C22H44O9P, charge -1, SMILES CCCCCCCCCCCCCCCC(=O)O[C@H](CO)COP(=O)([O-])OC[C@@H](O)CO
- Lipoprotein (MNXM7493; biggM:lpp), C19H35NO2S*2, charge 0, SMILES [*]SCC(NC(=O)CCCCCCCCCCCCCCC)C([*])=O

The same reaction in each source database:
- BiGG ALPATG160pp_1 (Apolipoprotein N acyltransferase phosphatidylglycerol periplasm): 2-Acyl-sn-glycero-3-phosphoglycerol (n-C16:0) + Lipoprotein = Phosphatidylglycerol (dihexadecanoyl, n-C16:0) + Braun apolipoprotein
